Sulbactam (INN)
KEGG drug D08533

## Properties
* Formula: C8H11NO5S
* Exact mass: 233.0358
* Mol weight: 233.24

## Efficacy
* Antibacterial, Cell wall biosynthesis inhibitor, beta-Lactamase inhibitor, Synergist (penicilline/cephalosporin)

## Targets
* beta-lactamases

## Class
* Antibacterial
* DG01710  beta-Lactam antibiotic
* DG01713  Penicillin skeleton group
* DG01480  Penicillin
* DG01479  beta-Lactamase inhibitor

## Classification
* Anatomical Therapeutic Chemical (ATC) classification > J ANTIINFECTIVES FOR SYSTEMIC USE > J01 ANTIBACTERIALS FOR SYSTEMIC USE > J01C BETA-LACTAM ANTIBACTERIALS, PENICILLINS > J01CG Beta-lactamase inhibitors > J01CG01 Sulbactam
* Drug groups > Antibacterial > DG01710  beta-Lactam antibiotic > DG01713  Penicillin skeleton group > DG01480  Penicillin > DG00545  Sulbactam
* Drug groups > Antibacterial > DG01479  beta-Lactamase inhibitor > DG00545  Sulbactam
* Antimicrobials > Antibacterials > Cell wall biosynthesis inhibitor, beta-lactam > beta-Lactamase inhibitor

## Comment
* Same as: C07770
* ATC code: J01CG01
* Chemical structure group: DG00545

## Cross-references
* CAS: 68373-14-8
* PubChem: 96025218
* ChEBI: 9321
* PDB-CCD: 0RN[PDBj]
* LigandBox: D08533
* J-GLOBAL: J19.104C
